Reaction: NADH + phylloquinone + H(+) = phylloquinol + NAD(+)
Mass and charge balanced.
Compounds:
- NADH (MNXM10; chebi:57945), C21H27N7O14P2, charge -2, SMILES NC(=O)C1=CN([C@@H]2O[C@H](COP(=O)([O-])OP(=O)([O-])OC[C@H]3O[C@@H](N4C=NC5=C4N=CN=C5N)[C@H](O)[C@@H]3O)[C@@H](O)[C@H]2O)C=CC1
- phylloquinone (MNXM1364296; chebi:18067), C31H46O2, charge 0, SMILES CC1=C(C/C=C(\C)CCC[C@H](C)CCC[C@H](C)CCCC(C)C)C(=O)C2=C(C=CC=C2)C1=O
- H(+) (MNXM1; mnx:PROTON), H, charge 1, SMILES [H+]
- phylloquinol (MNXM1364297; chebi:28433), C31H48O2, charge 0, SMILES CC1=C(C/C=C(\C)CCC[C@H](C)CCC[C@H](C)CCCC(C)C)C(O)=C2C=CC=CC2=C1O
- NAD(+) (MNXM8; chebi:57540), C21H26N7O14P2, charge -1, SMILES NC(=O)C1=CC=C[N+]([C@@H]2O[C@H](COP(=O)([O-])OP(=O)([O-])OC[C@H]3O[C@@H](N4C=NC5=C4N=CN=C5N)[C@H](O)[C@@H]3O)[C@@H](O)[C@H]2O)=C1

The same reaction in each source database:
- KEGG: Phylloquinone + NADH + H+ <=> Phylloquinol + NAD+
- Rhea: phylloquinone + NADH + H(+) = phylloquinol + NAD(+)
- ModelSEED: NADH + H+ + Vitamin K1 = NAD + Phytonadiol
- VMH: h + Nicotinamide adenine dinucleotide - reduced + phylloquinone => Nicotinamide adenine dinucleotide + Phylloquinol

Names: NADH:phylloquinone oxidoreductase; quinone reductase; DT-diaphorase; NAD(P)H dehydrogenase; NAD(P)H dehydrogenase (quinone); NAD(P)H menadione reductase; NAD(P)H-quinone dehydrogenase; NAD(P)H-quinone oxidoreductase; NAD(P)H2 dehydrogenase (quinone); NAD(P)H: (quinone-acceptor)oxidoreductase; NAD(P)H: menadione oxidoreductase; NAD(P)H:(quinone-acceptor) oxidoreductase; NAD(P)H:quinone oxidoreductase; NADH-menadione reductase; NQO1; NQOR-RXN.d.metaexp.2-METHYL-3-PHYTYL-14-NAPHTHOQUINONE_CPD-12831_NAD_NADH; QR1; dehydrogenase, reduced nicotinamide adenine dinucleotide (phosphate, quinone); diaphorase; flavoprotein NAD(P)H-quinone reductase; menadione oxidoreductase; menadione reductase; naphthoquinone reductase; p-benzoquinone reductase; phylloquinone reductase; reduced NAD(P)H dehydrogenase; reduced nicotinamide-adenine dinucleotide (phosphate) dehydrogenase; viologen accepting pyridine nucleotide oxidoreductase; vitamin K reductase; vitamin-K reductase
EC numbers: 1.6.5.2 (NAD(P)H dehydrogenase (quinone))
Source identifiers: KEGG R03816, Rhea 74075, ModelSEED rxn36857, VMH HMR_9722
MetaNetX MNXR108448
